Curated chemical-gene interactions, Comparative Toxicogenomics Database
Organism: Homo sapiens

The compound results in decreased expression of mRNA:
- BCL2, BCL2A1, BCL2L1, BIRC2, BIRC3, BIRC5, CCND1, CFLAR, ICAM1, MMP9, MYC, PTGS2, TRAF1, XIAP (PMID 16007145)
- CYP1A1, CYP2D6, IGF1, MAP1LC3A, NFKB1, PARP1, TP53 (PMID 36122806)
- IL1B (PMID 27567548)

The compound results in increased expression of mRNA:
- BBC3, CDKN1A, CYP1A2, CYP2C19, ERN1, GADD45A (PMID 36122806)

The compound analog results in decreased expression of protein:
- BCL2, VEGFA (PMID 28987329)

The compound analog results in increased expression of protein:
- BAX (PMID 28987329)

The compound results in decreased secretion of protein:
- IL1B (PMID 27567548)

The compound analog results in increased cleavage of protein:
- PARP1 (PMID 28987329)

The compound results in increased cleavage of protein:
- PARP1 (PMID 16007145)

The compound results in decreased phosphorylation of protein:
- RELA (PMID 27567548)

Interactions in context:
- the compound analog results in increased activity of and results in increased cleavage of CASP3 protein (PMID 28987329)
- the compound inhibits the reaction [CHUK protein results in increased activity of [NFKB1 protein binds to RELA protein]] (PMID 16007145)
- the compound inhibits the reaction [TNF protein results in increased activity of CHUK protein] (PMID 16007145)
- the compound inhibits the reaction [TNF protein results in increased activity of IKBKB protein] (PMID 16007145)
- the compound inhibits the reaction [IL1B protein results in increased expression of IL1B mRNA] (PMID 27567548, 27567548)
- the compound inhibits the reaction [IL1B protein results in increased phosphorylation of RELA protein] (PMID 27567548)
- the compound inhibits the reaction [MAP3K14 protein results in increased activity of [NFKB1 protein binds to RELA protein]] (PMID 16007145)
- the compound analog results in decreased expression of and results in decreased secretion of MMP2 protein (PMID 28987329)
- the compound inhibits the reaction [DDT results in increased expression of MMP3 mRNA] (PMID 20865247)
- the compound inhibits the reaction [Tetrachlorodibenzodioxin results in increased expression of MMP3 mRNA] (PMID 20865247)
- the compound analog results in decreased expression of and results in decreased secretion of MMP9 protein (PMID 28987329)
- the compound inhibits the reaction [Hydrogen Peroxide results in increased activity of [NFKB1 protein binds to RELA protein]] (PMID 16007145)
- the compound inhibits the reaction [Okadaic Acid results in increased activity of [NFKB1 protein binds to RELA protein]] (PMID 16007145)
- the compound inhibits the reaction [Tetradecanoylphorbol Acetate results in increased activity of [NFKB1 protein binds to RELA protein]] (PMID 16007145)
- the compound inhibits the reaction [TNF protein results in increased activity of [NFKB1 protein binds to RELA protein]] (PMID 16007145)
- the compound inhibits the reaction [TNFRSF1A protein results in increased activity of [NFKB1 protein binds to RELA protein]] (PMID 16007145)
- the compound inhibits the reaction [TRADD protein results in increased activity of [NFKB1 protein binds to RELA protein]] (PMID 16007145)
- the compound inhibits the reaction [TRAF2 protein results in increased activity of [NFKB1 protein binds to RELA protein]] (PMID 16007145)
- the compound results in decreased activity of [NFKB1 protein binds to RELA protein] (PMID 16007145)
- the compound inhibits the reaction [TNF protein results in increased degradation of NFKBIA protein] (PMID 16007145)
- the compound inhibits the reaction [TNF protein results in increased phosphorylation of NFKBIA protein] (PMID 16007145)
- the compound inhibits the reaction [DDT results in increased expression of PTGS2 mRNA] (PMID 20865247)
- the compound inhibits the reaction [Tetrachlorodibenzodioxin results in increased expression of PTGS2 mRNA] (PMID 20865247)
- the compound inhibits the reaction [TNF protein results in increased acetylation of RELA protein] (PMID 16007145)
- the compound inhibits the reaction [TNF protein results in increased phosphorylation of and affects the localization of RELA protein] (PMID 16007145)
- the compound inhibits the reaction [DDT results in increased expression of VEGFA mRNA] (PMID 20865247)
- the compound inhibits the reaction [Tetrachlorodibenzodioxin results in increased expression of VEGFA mRNA] (PMID 20865247)

Effects on cell and tissue processes:
- the compound analog results in increased apoptotic process, in HeLa Cells (PMID 28987329)
- the compound results in increased apoptotic process, in Hep G2 Cells (PMID 36122806)
- the compound analog results in decreased cell growth, in HeLa Cells (PMID 28987329)
- the compound inhibits the reaction [IL1B protein results in increased cell migration], in Breast, Cell Line, Tumor (PMID 27567548)
- the compound results in decreased cell migration, in Breast, Cell Line, Tumor (PMID 27567548)
- the compound promotes the reaction [Cisplatin results in decreased cellular metabolic process], in Hep G2 Cells (PMID 36122806)
- the compound results in decreased cellular metabolic process, in Hep G2 Cells (PMID 36122806)
- the compound analog results in increased cellular response to DNA damage stimulus, in HeLa Cells (PMID 28987329)
- the compound results in increased DNA catabolic process, in Hep G2 Cells (PMID 36122806)
- [the compound affects mitotic cell cycle process] which affects G2/M transition of mitotic cell cycle, in Hep G2 Cells (PMID 36122806)
- the compound affects mitotic cell cycle process, in Hep G2 Cells (PMID 36122806)
- [the compound affects mitotic cell cycle process] which affects mitotic G1 phase, in Hep G2 Cells (PMID 36122806)
- [the compound affects mitotic cell cycle process] which affects mitotic S phase, in Hep G2 Cells (PMID 36122806)
- the compound analog results in decreased wound healing, spreading of cells, in HeLa Cells (PMID 28987329)

Compound: zerumbone (MeSH C403304)
